Pathway: L-methionine biosynthesis via de novo pathway
Organism: Rhodopseudomonas palustris (strain HaA2)

Class: Amino-acid biosynthesis

Sub-pathway: O-acetyl-L-homoserine from L-homoserine
Step 1 of 1: Homoserine O-acetyltransferase, gene metXA (RPB_4252), UniProt Q2IS70, EC 2.3.1.31
  L-homoserine + acetyl-CoA = O-acetyl-L-homoserine + CoA [RHEA:13701]
  Location: Cytoplasm
  Evidence for the pathway: by sequence model
